BGLAP: pathway-derived functional interactions
Reactome functional interaction network. Organism: Homo sapiens.

BGLAP is acted on by [catalysis] FURIN, GGCX.